Riboflavin biosynthesis in Crocosphaera subtropica (strain ATCC 51142 / BH68) (Cyanothece sp. (strain ATCC 51142))

Class: Cofactor biosynthesis

Sub-pathway: riboflavin from 2-hydroxy-3-oxobutyl phosphate and 5-amino-6-(D-ribitylamino)uracil
Step 1 of 2: 6,7-dimethyl-8-ribityllumazine synthase, gene ribH (cce_4679), UniProt B1WW99, EC 2.5.1.78
  (2S)-2-hydroxy-3-oxobutyl phosphate + 5-amino-6-(D-ribitylamino)uracil = 6,7-dimethyl-8-(1-D-ribityl)lumazine + phosphate + 2 H2O + H(+) [RHEA:26152]
  Function: Catalyzes the formation of 6,7-dimethyl-8-ribityllumazine by condensation of 5-amino-6-(D-ribitylamino)uracil with 3,4-dihydroxy-2-butanone 4-phosphate. This is the penultimate step in the biosynthesis of riboflavin.
  Evidence for the pathway: by sequence model
